iAM_Pv461: Glycolysis/Gluconeogenesis/Entner-Doudoroff pathway
Organism: Plasmodium vivax Sal-1
1 reaction and 1 gene.
The model file names no subsystems; reactions are grouped by the subsystem or pathway that their identifiers have in BiGG, VMH, KEGG or MetaCyc, so a group may be only a fragment of its pathway.

1. Pyruvate kinase, chloroplast (PYK_h), EC 2.7.1.40
   ADP + H+ + Phosphoenolpyruvate -> ATP + Pyruvate  (chloroplast)
   Genes: PVX_110905